Pathway figure: Protein and cell turnover of the skeletal muscle
Paper: Mediators and Patterns of Muscle Loss in Chronic Systemic Inflammation. Sandra Pérez-Baos, et al. Front Physiol. 2018;9:409. PMC5928215, F1
Possible Homo sapiens genes, matched automatically to the figure's text: TNF, IL6R, JAK2, IRS1, PDK1, STAT3, SMAD3, SMAD2
Possible Mus musculus genes, matched automatically to the figure's text: Tnf, Jak2, Pdk1, Stat3, Smad3, Smad2, It

Caption: Triggers and mediators participating in protein and cell turnover of the skeletal muscle. Insulin growth factor (IGF)-1, leads to insulin receptor substrate-1 (IRS-1) phosphorylation. Subsequently, Akt becomes phosphorylated and activates the mammalian target of rapamycin (mTOR)-C1, thus contributing to protein synthesis and myoblast proliferation. Furthermore, Akt represses Forkhead O (FoxO), a factor that activates autophagy and the ubiquitin proteasome system (UPS) involved in protein catabolism. IRS-1 also activates the extracellular signal–regulated kinase (ERK), leading to satellite cell self-renewal and myoblast proliferation. IL-6-dependent activation of STAT-3 contributes to myogenic differentiation and SC proliferation in homeostatic conditions. Myostatin (MSTN) activates Smad2/3, which activates the ubiquitin proteasome system (UPS). Smad2/3 also inhibits the PI3K/Akt/mTOR signaling pathway, thus diminishing myoblast differentiation and protein synthesis. UPS is also activated by Forkhead O (FoxO), p38 mitogen activated protein kinases (MAPK) and nuclear factor κB (NFκB), which also induces a decay in MyoD mRNA, thus leading to a decrease in myoblast differentiation. IL-6-induced JAK2/STAT-3 signaling impairs myogenesis in a catabolic scenario.
